Possible Homo sapiens genes, matched automatically to the figure's text: JAK1, TYK2, STAT1, STAT3

Caption: IL-22 binds as a homodimer at a receptor complex composed of the IL-10R2 and the IL-22R1. IL-22BPacts as a natural, soluble antagonist. Receptor signaling induces the phosphorylation of Jak-1 and Tyk-2, which activates the transcription factor STAT1, and depending on the cell type, also STAT3 and STAT5. MAPKpathway (including MEK1/2, ERK1/2, JNK, and p38) are also activated through a distinct pathway.
Paper: Emerging role of Interleukin-22 in autoimmune diseases. Hai-Feng Pan, et al. Cytokine Growth Factor Rev. ;24(1):51-57. PMC4003867, F1
Pathway figure: Emerging role of Interleukin-22 in autoimmune diseases
